Reactive Oxygen Species
organism not stated, Comparative Toxicogenomics Database, MeSH D017382

Reactive Oxygen Species results in increased expression of mRNA:
- HIF1A, HMOX1, NGB (PMID 16524376)

Reactive Oxygen Species results in increased activity of protein:
- EGFR (PMID 24635018)
- HIF1A (PMID 24221993)

Reactive Oxygen Species results in increased expression of:
- APP (PMID 19818510)

Interactions in context:
- acetovanillone inhibits the reaction [AGT protein modified form results in increased chemical synthesis of Reactive Oxygen Species] (PMID 16894058)
- [AGT protein modified form affects the activity of AGTR1 protein] which results in increased chemical synthesis of Reactive Oxygen Species (PMID 16894058)
- AGT protein modified form affects the reaction [Reactive Oxygen Species affects the transport of Calcium] (PMID 16894058)
- AGT protein modified form results in increased abundance of Reactive Oxygen Species (PMID 17709902, 22306536)
- AGT protein modified form results in increased chemical synthesis of Reactive Oxygen Species (PMID 15226216, 16894058)
- AGT protein modified form results in increased expression of Reactive Oxygen Species (PMID 23428596)
- AGT protein modified form results in increased secretion of Reactive Oxygen Species (PMID 15944212)
- Aspirin inhibits the reaction [AGT protein modified form results in increased abundance of Reactive Oxygen Species] (PMID 22306536)
- Bilirubin inhibits the reaction [AGT protein modified form results in increased chemical synthesis of Reactive Oxygen Species] (PMID 15226216)
- bisindolylmaleimide I inhibits the reaction [AGT protein modified form results in increased chemical synthesis of Reactive Oxygen Species] (PMID 16894058)
- CYBB protein affects the reaction [AGT protein modified form results in increased chemical synthesis of Reactive Oxygen Species] (PMID 16894058)
- KL protein inhibits the reaction [AGT protein modified form results in increased abundance of Reactive Oxygen Species] (PMID 17709902)
- Losartan inhibits the reaction [AGT protein modified form results in increased abundance of Reactive Oxygen Species] (PMID 22306536)
- [Losartan results in decreased activity of AGTR1 protein] inhibits the reaction [AGT protein modified form results in increased chemical synthesis of Reactive Oxygen Species] (PMID 16894058)
- manganese(III) tetrakis(5,10,15,20-benzoic acid)porphyrin inhibits the reaction [AGT protein modified form results in increased chemical synthesis of Reactive Oxygen Species] (PMID 16894058)
- Resveratrol inhibits the reaction [AGT protein modified form results in increased expression of Reactive Oxygen Species] (PMID 23428596)
- stephenanthrine inhibits the reaction [AGT protein modified form results in increased abundance of Reactive Oxygen Species] (PMID 14559857)
- Thapsigargin inhibits the reaction [AGT protein modified form results in increased chemical synthesis of Reactive Oxygen Species] (PMID 16894058)
- uvariopsine inhibits the reaction [AGT protein modified form results in increased abundance of Reactive Oxygen Species] (PMID 14559857)
- AHR protein inhibits the reaction [Tobacco Smoke Pollution results in increased abundance of Reactive Oxygen Species] (PMID 22273977)
- APP protein modified form promotes the reaction [[Lipopolysaccharides co-treated with IFNG protein] results in increased chemical synthesis of Reactive Oxygen Species] (PMID 15223066)
- APP protein modified form results in increased abundance of Reactive Oxygen Species (PMID 20359466)
- N-(2-(2-(2-aminoethoxy)ethoxy)ethyl)-N-butyl-6-decyl-1,3,5-triazine-2,4-diamine inhibits the reaction [APP protein modified form results in increased abundance of Reactive Oxygen Species] (PMID 20359466)
- Vitamin E inhibits the reaction [APP protein modified form promotes the reaction [[Lipopolysaccharides co-treated with IFNG protein] results in increased chemical synthesis of Reactive Oxygen Species]] (PMID 15223066)
- CAT inhibits the reaction [Homocysteine results in increased abundance of Reactive Oxygen Species] (PMID 17584638)
- CAT protein affects the susceptibility to Reactive Oxygen Species (PMID 21593737)
- [CAT protein co-treated with Polyethylene Glycols] inhibits the reaction [2,3,5-(triglutathion-S-yl)hydroquinone results in increased abundance of Reactive Oxygen Species] (PMID 21135414)
- [[CAT protein co-treated with Polyethylene Glycols] inhibits the reaction [2,3,5-(triglutathion-S-yl)hydroquinone results in increased abundance of Reactive Oxygen Species]] inhibits the reaction [2,3,5-(triglutathion-S-yl)hydroquinone results in increased phosphorylation of and results in increased activity of MAPK1 protein] (PMID 21135414)
- [[CAT protein co-treated with Polyethylene Glycols] inhibits the reaction [2,3,5-(triglutathion-S-yl)hydroquinone results in increased abundance of Reactive Oxygen Species]] inhibits the reaction [2,3,5-(triglutathion-S-yl)hydroquinone results in increased phosphorylation of and results in increased activity of MAPK3 protein] (PMID 21135414)
- [[CAT protein co-treated with Polyethylene Glycols] inhibits the reaction [2,3,5-(triglutathion-S-yl)hydroquinone results in increased abundance of Reactive Oxygen Species]] inhibits the reaction [2,3,5-(triglutathion-S-yl)hydroquinone results in increased phosphorylation of and results in increased activity of MAPK8 protein] (PMID 21135414)
- [[CAT protein co-treated with Polyethylene Glycols] inhibits the reaction [2,3,5-(triglutathion-S-yl)hydroquinone results in increased abundance of Reactive Oxygen Species]] inhibits the reaction [2,3,5-(triglutathion-S-yl)hydroquinone results in increased phosphorylation of and results in increased activity of MAPK9 protein] (PMID 21135414)
- CAT protein inhibits the reaction [Ethanol results in increased abundance of Reactive Oxygen Species] (PMID 17888892)
- CAT protein inhibits the reaction [[IL1B protein co-treated with IFNG protein] results in increased chemical synthesis of Reactive Oxygen Species] (PMID 15855331)
- [CAT protein results in decreased abundance of Reactive Oxygen Species] inhibits the reaction [SOD2 protein results in increased activity of MMP2 protein] (PMID 11929863)
- CAT protein results in decreased susceptibility to Reactive Oxygen Species (PMID 22040890)
- Acetylcysteine inhibits the reaction [CRP protein results in increased chemical synthesis of Reactive Oxygen Species] (PMID 16931792)
- CRP protein results in increased chemical synthesis of Reactive Oxygen Species (PMID 16931792)
- SOD2 protein affects the reaction [CRP protein results in increased chemical synthesis of Reactive Oxygen Species] (PMID 16931792)
- CYBB protein affects the abundance of Reactive Oxygen Species (PMID 16894058)
- CYBB protein results in increased abundance of Reactive Oxygen Species (PMID 21593737)
- [6,8-dichloro-2,3-dihydro-3-hydroxymethyl-1,4-benzoxazine co-treated with FGF2 protein] results in increased abundance of Reactive Oxygen Species (PMID 19539746)
- diphenyleneiodonium inhibits the reaction [[6,8-dichloro-2,3-dihydro-3-hydroxymethyl-1,4-benzoxazine co-treated with FGF2 protein] results in increased abundance of Reactive Oxygen Species] (PMID 19539746)
- FTH1 protein inhibits the reaction [TNF protein results in increased abundance of Reactive Oxygen Species] (PMID 18931039)
- GPX1 protein affects the abundance of Reactive Oxygen Species (PMID 17010595)
- GPX1 protein affects the susceptibility to Reactive Oxygen Species (PMID 21593737)
- GPX1 protein results in decreased abundance of Reactive Oxygen Species (PMID 16008523)
- Reactive Oxygen Species promotes the reaction [Pyruvaldehyde binds to HIF1A protein] (PMID 18227068)
- Resveratrol affects the reaction [Reactive Oxygen Species results in increased activity of HIF1A protein] (PMID 24221993)
- Reactive Oxygen Species results in increased expression of and results in increased activity of HMOX1 protein (PMID 16524376)
- [IL1B protein co-treated with IFNG protein] results in increased chemical synthesis of Reactive Oxygen Species (PMID 15855331)
- SOD2 protein inhibits the reaction [[IL1B protein co-treated with IFNG protein] results in increased chemical synthesis of Reactive Oxygen Species] (PMID 15855331)
- [INS protein co-treated with Glucose] results in increased chemical synthesis of Reactive Oxygen Species (PMID 22634610)
- [MIR210 mRNA results in decreased expression of ISCU] which results in increased abundance of Reactive Oxygen Species (PMID 23579275)
- KRAS protein mutant form inhibits the reaction [Hydrogen Peroxide results in increased chemical synthesis of Reactive Oxygen Species] (PMID 22269385)
- [KRAS protein mutant form results in decreased chemical synthesis of Reactive Oxygen Species] which results in decreased susceptibility to Hydrogen Peroxide (PMID 22269385)
- 2-(4-morpholinyl)-8-phenyl-4H-1-benzopyran-4-one inhibits the reaction [LEP protein results in decreased abundance of Reactive Oxygen Species] (PMID 17993459)
- LEP protein inhibits the reaction [Iron results in increased abundance of Reactive Oxygen Species] (PMID 17993459)
- LEP protein results in decreased abundance of Reactive Oxygen Species (PMID 17993459)
- SOD2 protein inhibits the reaction [LEP protein results in increased chemical synthesis of Reactive Oxygen Species] (PMID 11342529)
- UCP1 protein inhibits the reaction [LEP protein results in increased chemical synthesis of Reactive Oxygen Species] (PMID 11342529)
- LGALS3 protein promotes the reaction [bis((2-oxindol-3-ylimino)-2-(2-aminoethyl)pyridine-N,N')copper(II) results in increased abundance of Reactive Oxygen Species] (PMID 23994248)
- LGALS3 protein results in increased abundance of Reactive Oxygen Species (PMID 23994248)
- LIF protein inhibits the reaction [[Oxygen deficiency co-treated with Oxygen] results in increased chemical synthesis of Reactive Oxygen Species] (PMID 11524388)
- LIF protein results in decreased chemical synthesis of Reactive Oxygen Species (PMID 11524388)
- [ebselen results in decreased abundance of Reactive Oxygen Species] inhibits the reaction [SOD2 protein results in increased activity of MMP2 protein] (PMID 11929863)
- NFE2L2 protein affects the susceptibility to Reactive Oxygen Species (PMID 22245129)
- Reactive Oxygen Species affects the reaction [manganese chloride promotes the reaction [Lipopolysaccharides results in increased expression of NOS2 protein]] (PMID 15010209)
- [PDGFA protein binds to PDGFB protein] which results in increased chemical synthesis of Reactive Oxygen Species (PMID 12690112)
- [Resveratrol results in decreased abundance of Reactive Oxygen Species] which results in decreased susceptibility to PGF protein (PMID 19571580)
- Reactive Oxygen Species promotes the reaction [PML protein binds to PML protein] (PMID 20609355)
- PRKCE protein affects the reaction [Reactive Oxygen Species affects the phosphorylation of SHC1 protein] (PMID 19168439)
- SERPINA3K protein inhibits the reaction [cobaltous chloride results in increased abundance of Reactive Oxygen Species] (PMID 19324842)
- SHC1 protein affects the chemical synthesis of Reactive Oxygen Species (PMID 19168439)
- SOD1 protein affects the abundance of Reactive Oxygen Species (PMID 12031898, 17010595)
- SOD1 protein results in decreased abundance of Reactive Oxygen Species (PMID 16008523)
- SOD2 protein affects the abundance of Reactive Oxygen Species (PMID 12031898, 17010595, 19168439)
- SOD2 protein affects the susceptibility to Reactive Oxygen Species (PMID 21593737)
- SOD2 protein inhibits the reaction [4-hydroxy-2-nonenal results in increased chemical synthesis of Reactive Oxygen Species] (PMID 18805481)
- SOD2 protein results in decreased abundance of Reactive Oxygen Species (PMID 15908783, 18594523)
- SOD2 protein results in increased abundance of Reactive Oxygen Species (PMID 11929863)
- [SOD2 protein results in increased metabolism of Superoxides] which results in decreased abundance of Reactive Oxygen Species (PMID 17895890)
- [TNF protein results in increased abundance of Reactive Oxygen Species] which results in increased abundance of SOD2 (PMID 21705328)
- SOD3 protein affects the abundance of Reactive Oxygen Species (PMID 17010595)
- [Metalloporphyrins affects the abundance of [Reactive Oxygen Species co-treated with Reactive Nitrogen Species]] which results in decreased activity of SP1 protein (PMID 20003708)
- STAT3 protein inhibits the reaction [[Oxygen deficiency co-treated with Oxygen] results in increased chemical synthesis of Reactive Oxygen Species] (PMID 11524388)
- STAT3 protein results in decreased chemical synthesis of Reactive Oxygen Species (PMID 11524388)
- TARDBP affects the reaction [Hydrogen Peroxide results in increased abundance of Reactive Oxygen Species] (PMID 30320895)
- Plant Extracts inhibits the reaction [TNF protein results in increased abundance of Reactive Oxygen Species] (PMID 22583650)
- TNF protein results in increased abundance of Reactive Oxygen Species (PMID 22583650)
- Reactive Oxygen Species promotes the reaction [Arsenic Trioxide results in increased activity of TOP1 protein] (PMID 15178684)
- TP53 protein affects the chemical synthesis of Reactive Oxygen Species (PMID 15059885)
- TRAP1 protein inhibits the reaction [Deferoxamine results in increased abundance of Reactive Oxygen Species] (PMID 16927372)
- [Cisplatin results in increased activity of TRPV1 protein] which results in increased abundance of Reactive Oxygen Species (PMID 20712533)
- 2,5-dihydroxybenzoic acid inhibits the reaction [XDH protein results in increased abundance of Reactive Oxygen Species] (PMID 3840323)
- Aspirin inhibits the reaction [XDH protein results in increased abundance of Reactive Oxygen Species] (PMID 3840323)
- olsalazine inhibits the reaction [XDH protein results in increased abundance of Reactive Oxygen Species] (PMID 3840323)
- Salicylic Acid inhibits the reaction [XDH protein results in increased abundance of Reactive Oxygen Species] (PMID 3840323)
- Sulfasalazine inhibits the reaction [XDH protein results in increased abundance of Reactive Oxygen Species] (PMID 3840323)
- [Xanthine co-treated with XDH protein] results in increased chemical synthesis of Reactive Oxygen Species (PMID 19464573)
- XDH protein results in increased abundance of Reactive Oxygen Species (PMID 3840323)

Effects on cell and tissue processes:
- [[XDH protein co-treated with Xanthine] results in increased abundance of Reactive Oxygen Species] which results in increased apoptotic DNA fragmentation, in Human Umbilical Vein Endothelial Cells (PMID 10073970)
- CAT protein inhibits the reaction [[[Hypoxanthine co-treated with XDH protein] results in increased secretion of Reactive Oxygen Species] which results in increased apoptotic process], in CD4-Positive T-Lymphocytes, Cell Line (PMID 9184692)
- Nitric Oxide affects the reaction [[[XDH protein co-treated with Xanthine] results in increased abundance of Reactive Oxygen Species] which results in increased apoptotic process], in Human Umbilical Vein Endothelial Cells (PMID 10073970)
- Reactive Oxygen Species affects apoptotic process (PMID 15158148)
- Reactive Oxygen Species results in increased apoptotic process, in Myocytes, Smooth Muscle, Cells, Cultured (PMID 11121805)
- SOD1 protein affects the reaction [[[XDH protein co-treated with Xanthine] results in increased abundance of Reactive Oxygen Species] which results in increased apoptotic process], in Human Umbilical Vein Endothelial Cells (PMID 10073970)
- [[XDH protein co-treated with Xanthine] results in increased abundance of Reactive Oxygen Species] which results in increased apoptotic process, in Human Umbilical Vein Endothelial Cells (PMID 10073970)
- Reactive Oxygen Species affects cell redox homeostasis (PMID 29513521)
- Reactive Oxygen Species promotes the reaction [Arsenic Trioxide results in increased DNA topoisomerase type II (double strand cut, ATP-hydrolyzing) complex] (PMID 15178684)
- Reactive Oxygen Species affects regulation of intracellular signal transduction (PMID 29513521)
